MNXR130548: short-chain acyl-CoA dehydrogenase

Reaction: octanoyl-CoA (MNXM1093479) + 2,6-dichloroindophenol (MNXM4271) = (2E)-octenoyl-CoA (MNXM1106007) + Reduced 2,6-Dichlorophenolindophenol (MNXM3706)
Mass and charge balanced.
Compounds:
- octanoyl-CoA (MNXM1093479; chebi:57386), C29H46N7O17P3S, charge -4, SMILES CCCCCCCC(=O)SCCNC(=O)CCNC(=O)[C@H](O)C(C)(C)COP(=O)([O-])OP(=O)([O-])OC[C@H]1O[C@@H](N2C=NC3=C2N=CN=C3N)[C@H](O)[C@@H]1OP(=O)([O-])[O-]
- 2,6-dichloroindophenol (MNXM4271; chebi:945), C12H7Cl2NO2, charge 0, SMILES O=C1C(Cl)=CC(=NC2=CC=C(O)C=C2)C=C1Cl
- (2E)-octenoyl-CoA (MNXM1106007; chebi:62242), C29H44N7O17P3S, charge -4, SMILES CCCCC/C=C/C(=O)SCCNC(=O)CCNC(=O)[C@H](O)C(C)(C)COP(=O)([O-])OP(=O)([O-])OC[C@H]1O[C@@H](N2C=NC3=C2N=CN=C3N)[C@H](O)[C@@H]1OP(=O)([O-])[O-]
- Reduced 2,6-Dichlorophenolindophenol (MNXM3706; chebi:179421), C12H9Cl2NO2, charge 0, SMILES OC1=CC=C(NC2=CC(Cl)=C(O)C(Cl)=C2)C=C1
EC numbers: 1.3.8.1 (short-chain acyl-CoA dehydrogenase)

The same reaction in each source database:
- SABIO-RK 11496: Octanoyl-CoA + 2,6-Dichloroindophenol = trans-Oct-2-enoyl-CoA + Reduced 2,6-dichlorophenolindophenol
